# Betaprodine (INN)
KEGG drug D12679

Properties
Formula: C16H23NO2
Exact mass: 261.1729
Mol weight: 261.36

Efficacy
Analgesic (narcotic), Opioid receptor agonist

Targets
OPRM1

Pathways of the targets
Neuroactive ligand-receptor interaction (hsa04080)
Morphine addiction (hsa05032)

Class
Neuropsychiatric agent
DG01564  Opioid receptor agonist
DG01563  mu-Opioid receptor agonist
Analgesic
DG01984  Opioid analgesics

Classification
Drug groups > Neuropsychiatric agent > DG01564  Opioid receptor agonist > DG01563  mu-Opioid receptor agonist
Drug groups > Analgesic > DG01984  Opioid analgesics
Target-based classification of drugs > G Protein-coupled receptors > Rhodopsin family > Opioid > OPRM1
Narcotics and psychotropics in Japan [br08308.html] > Narcotics by Control Act Article 2 Table 1 (76 substances)

Cross-references
CAS: 468-59-7
PubChem: 497621092
